Ligand: insulin-like growth factor binding protein 2 (IGFBP2)
Organism: Homo sapiens

Receptors in cell-cell communication lists:
1. xxx: listed by Kirouac 2010